UDP-N-acetylmuramoylalanine--D-glutamate ligase (murD, b0088, UniProt P14900); also called D-glutamic acid-adding enzyme, UDP-N-acetylmuramoyl-L-alanyl-D-glutamate synthetase

Organism: Escherichia coli K-12 MG1655
EC: 6.3.2.9
Location: Cytoplasm
General function: Involved in ATP binding
Specific function: Cell wall formation. Catalyzes the addition of glutamate to the nucleotide precursor UDP-N-acetylmuramoyl-L-alanine (UMA)

Reactions:
UDP-N-Acetylmuramoyl-L-alanine + Adenosine triphosphate + D-Glutamic acid => Adenosine diphosphate + Phosphate + UDP-N-acetylmuramoyl-L-alanyl-D-glutamate + ADP + UDP-N-Acetylmuramoyl-L-alanyl-D-glutamate

Metabolites:
Adenosine triphosphate; ADP; D-Glutamic acid; Hydrogen ion; Inorganic phosphate; Phosphate; UDP-N-Acetylmuramoyl-L-alanine; UDP-N-Acetylmuramoyl-L-alanyl-D-glutamate; UDP-N-Acetylmuramyl-L-Ala

Gene Ontology:
Component: cell part; cytoplasm; intracellular part
Function: acid-amino acid ligase activity; adenyl nucleotide binding; adenyl ribonucleotide binding; ATP binding; binding; catalytic activity; ligase activity; ligase activity, forming carbon-nitrogen bonds; nucleoside binding; purine nucleoside binding; UDP-N-acetylmuramoylalanine-D-glutamate ligase activity
Process: aminoglycan metabolic process; biological regulation; biosynthetic process; carbohydrate metabolic process; cell division; cell wall biogenesis; cell wall organization or biogenesis; cellular cell wall organization or biogenesis; cellular component organization or biogenesis; cellular process; glycosaminoglycan metabolic process; metabolic process; peptidoglycan biosynthetic process; peptidoglycan metabolic process; peptidoglycan-based cell wall biogenesis; polysaccharide metabolic process; primary metabolic process; regulation of biological quality; regulation of cell shape

References:
PMID 9218784, PMID 10966819, PMID 9278503, PMID 16738553, PMID 2509435, PMID 2179861, PMID 2129548, PMID 1765076, PMID 1630901